EC 2.3.1.26: sterol O-acyltransferase (BRENDA) (part 5 of 13)
Reaction: acyl-CoA + cholesterol = CoA + cholesterol ester

Inhibitors (-) (continued):
- acetone (about 40% inhibition at a final concentration of 1% v/v); Saccharomyces cerevisiae [Taketani 1979, Billheimer 1985]
- acetylshikonin; Homo sapiens [An 2007]
- acyl-CoA binding protein (3fold decrease in activity); Homo sapiens [Kerkhoff 1997]
- acyl-CoA binding protein/oleoyl-CoA complexes (strongly inhibit); Homo sapiens [Kerkhoff 1997]
- ADP (inactivates); Rattus norvegicus [Kwok 1984]
- AM-251 (selective antagonist of cannobinoid receptor CB1. Additionally, reatment of cells reduces cholesteryl ester synthesis in unstimulated and acetylated low densitixy lipoprotein-stimulated Raw 264.7 macrophages, CB2 +/+ and CB2-/- peritoneal macrophages, as well as in vitro, in mouse liver microsomes. Consistent with inhibition of ACAT, the development of foam cell characteristics in macrophages by treatment with acetylated low density lipoprotein is reduced); Mus musculus [Thewke 2009]
- androstenedione; Homo sapiens [Simpson 1980]
- androsterone (inhibits esterification of endogenous cholesterol); Rattus norvegicus [Billheimer 1985]
- ATP (inactivates); Rattus norvegicus [Kwok 1984]
- aurasperone A (isolation from the culture broth of Aspergillus species; isolation from the culture broth of Aspergillus species); Chlorocebus aethiops [Sakai 2008]
- aurasperone D (isolation from the culture broth of Aspergillus species; isolation from the culture broth of Aspergillus species); Chlorocebus aethiops [Sakai 2008]
- avasimibe (CI-1011); Homo sapiens, Mus musculus, Rattus norvegicus [Terasaka 2007]
- averufanin (isolation from the culture broth of Aspergillus species; isolation from the culture broth of Aspergillus species); Chlorocebus aethiops [Sakai 2008]
- beauvericin; Cricetulus griseus, Rattus norvegicus [Ohshiro 2007]
- beauvericin (IC50: 0.00035 mM, ACAT1; IC50: 0.00035 mM, ACAT2); Chlorocebus aethiops [Ohshiro 2007]
- beauveriolide I; Cricetulus griseus, Mus musculus [Ohshiro 2007]
- beauveriolide I (IC50: 0.0019 mM, ACAT2; IC50: 0.0022 mM, ACAT1); Chlorocebus aethiops [Ohshiro 2007]
- beauveriolide I (selectively inhibits isoform SOAT1 in a cell-based assay, and shows dual inhibition of SOAT1 and SOAT2 in the enzyme-based assay); Chlorocebus aethiops, Homo sapiens [Ohshiro 2017]
- beauveriolide III; Cricetulus griseus, Mus musculus [Ohshiro 2007]
- beauveriolide III (IC50: 0.003 mM, ACAT1; IC50: 0.003 mM, ACAT2); Chlorocebus aethiops [Ohshiro 2007]
- beauveriolide III (selectively inhibits isoform SOAT1 in a cell-based assay, and shows dual inhibition of SOAT1 and SOAT2 in the enzyme-based assay . Beauveriolide III binds to a putative active site responsible for SOAT1 that is located on the cytosolic side of the ER, while Beauveriolide III is not accessible to the corresponding active site for SOAT2 located on the luminal side); Chlorocebus aethiops, Homo sapiens [Ohshiro 2017]
- beta-hydroxyisovalerylshikonin; Homo sapiens [An 2007]
- beta-sanshool (extracted from Zanthoxylum piperitum DC; IC50: 0.012 mM; IC50: 0.039 mM); Homo sapiens [Park 2007]
- beta-sanshool acetate (semi-synthetic compound); Homo sapiens [Park 2007]
- betulin (IC50: 0.083 mM, hACAT-1); Homo sapiens [Im 2006]
- biseokeaniamide A; Homo sapiens [Iwasaki 2017]
- biseokeaniamide B (exhibits moderate cytotoxicity against HeLa cancer cells; exhibits moderate cytotoxicity against HeLa cancer cells); Homo sapiens [Iwasaki 2017]
- biseokeaniamide C; Homo sapiens [Iwasaki 2017]
- bovine serum albumin (inhibits at high concentrations); Gallus gallus, Oryctolagus cuniculus [Marco 1986, Brecher 1980]
- butanol; Rattus norvegicus [Billheimer 1985]
- butanol (30-50% inhibition at a final concentration of 1% v/v, inhibition prevented by the addition of cholesterol to the solvent); Rattus norvegicus [Erickson 1980]
- butanol (about 40% inhibition at a final concentration of 1% v/v); Saccharomyces cerevisiae [Taketani 1979, Billheimer 1985]
- celludinone A1 (an indanone produced by Talaromyces cellulolyticus BF-0307, inhibits the sterol O-acyltransferase 1 and 2 isozymes in a cell-based assay; an indanone produced by Talaromyces cellulolyticus BF-0307, inhibits the sterol O-acyltransferase 1 and 2 isozymes in a cell-based assay); Chlorocebus aethiops, Homo sapiens [Ohshiro 2018]
- celludinone A2 (an indanone produced by Talaromyces cellulolyticus BF-0307, inhibits the sterol O-acyltransferase 1 and 2 isozymes in a cell-based assay; an indanone produced by Talaromyces cellulolyticus BF-0307, inhibits the sterol O-acyltransferase 1 and 2 isozymes in a cell-based assay); Chlorocebus aethiops, Homo sapiens [Ohshiro 2018]
- celludinone B (an indanone produced by Talaromyces cellulolyticus BF-0307, selectively inhibits the SOAT2 isoform; an indanone produced by Talaromyces cellulolyticus BF-0307, selectively inhibits the SOAT2 isoform); Chlorocebus aethiops, Homo sapiens [Ohshiro 2018]
- cholestyramine; Homo sapiens, Mus musculus, Rattus norvegicus [Terasaka 2007]
- CI-1011; Homo sapiens [Ikenoya 2007]
- CI-976; Homo sapiens, Oryctolagus cuniculus [Chang 1997]
- CI-976 (50% inhibition at 0.0116 mM); Candida albicans [Kim 2004]
- CI-976 (cell-free extract of sat1 and sat2 cells: more than 95% inhibition at 0.2 mM, intact sat1 and sat2 cells: approximately 75-80% inhibition at 0.2 mM); Homo sapiens [Yu 1996]
- CI-976 (cell-free extract of wild-type cells: approximately 90% inhibition at 0.1 mM and more than 95% inhibition at 0.2 mM, intact wild-type cells: approximately 75-80% inhibition at 0.2 mM); Saccharomyces cerevisiae [Yu 1996]
- CI-976 (inhibits); Homo sapiens [Cheng 1995]
- CI976; Homo sapiens, Mus musculus [Fujiwara 2007]
- CL-283,546; Cricetulus griseus [Ohshiro 2007]
- CL-283,546 (IC50: 0.00006 mM, ACAT2; IC50: 0.00012 mM, ACAT1); Chlorocebus aethiops [Ohshiro 2007]
- CP113818 (recombinant enzyme, 80-90% inhibition at 0.0002 mM); Platyrrhini [Anderson 1998]
- Cycloartenol (inhibits esterification of exogenous cholesterol); Rattus norvegicus [Billheimer 1985]
- dehydroisoandrosterone; Homo sapiens [Simpson 1980]
- dehydropipernonaline; Homo sapiens, Rattus norvegicus [Rho 2007]
- dehydroretrofractamide; Homo sapiens, Rattus norvegicus [Rho 2007]
- deoxycorticosterone; Rattus norvegicus, Homo sapiens [Billheimer 1985, Simpson 1980]
- deoxycorticosterone (inhibits esterification of endogenous cholesterol); Homo sapiens [Billheimer 1985]
- Detergents; Homo sapiens, Sus scrofa [Billheimer 1985]
- Detergents (above their critical micelle concentration, e.g. cholate, deoxycholate, cetyltriethylammonium bromide, Triton X-100, Tween 20, Tween 80, Nonidet P40); Rattus norvegicus [Billheimer 1985, Erickson 1980]
- Detergents (ionic and non-ionic); Cavia porcellus, Columba sp., Cricetulus griseus, Homo sapiens, Mus musculus, Oryctolagus cuniculus, Platyrrhini, Rattus norvegicus, Sus scrofa [Chang 1983]
- diazepam (competes with oleoyl-CoA for its binding to microsomal membranes); Homo sapiens [Kerkhoff 1997]
- diethyl dicarbonate (2 distinct tissue types with difference in reactivity, DEP-sensitive subtype typified by aortic ACTAT, DEP-resistant subtype typified by liver ACAT, irreversible inhibition, the inhibitor appear to modify a histidine residue); Oryctolagus cuniculus [Kinnunen 1988, Chang 1997]
- Digitonin; Rattus norvegicus [Billheimer 1985, Erickson 1980, Balasubramaniam 1978]
- DuP 128; Homo sapiens [Yu 1996]
- DuP 128 (50% inhibition at 0.00013 mM for HisACAT1, 50% inhibition at 0.0001 mM for the mutants HisACAT1/p64 and HisACAT1/1-65); Homo sapiens [Yu 2002]
- DuP 128 (approximately 50% inhibition at 0.03-0.04 mM); Saccharomyces cerevisiae [Yu 1996]
- DuP 128 (inhibits); Homo sapiens [Cheng 1995]
- ergosterol (inhibits esterification of exogenous cholesterol); Rattus norvegicus [Billheimer 1985]
- esculeogenin A; Homo sapiens, Mus musculus [Fujiwara 2007]
- esculeoside A; Mus musculus [Fujiwara 2007]
- estradiol-17beta; Homo sapiens [Simpson 1980]
- ethanol; Rattus norvegicus [Billheimer 1985]
- ethanol (30-50% inhibition at a final concentration of 1% v/v, inhibition prevented by the addition of cholesterol to the solvent); Rattus norvegicus [Erickson 1980]
- ethanol (about 40% inhibition at a final concentration of 1% v/v); Saccharomyces cerevisiae [Taketani 1979, Billheimer 1985]
- ethyl 1-[(2,3,6,8-tetramethoxy-9-oxo-4,9-dihydro-1H-xanthen-5-yl)sulfonyl]piperidine-3-carboxylate (10 microgram/ml, 7.99% inhibition); Homo sapiens [Hu 2010]
- ethyl N-methyl-N-[(2,3,6,8-tetramethoxy-9-oxo-4,9-dihydro-1H-xanthen-5-yl)sulfonyl]glycinate (10 microgram/ml, 16.79% inhibition); Homo sapiens [Hu 2010]
- F12511; Homo sapiens [Rogers 2012]
- FD-549 (benzophenone inhibitor; benzophenone inhibitor); Chlorocebus aethiops, Homo sapiens [Ohshiro 2018]
- Filipin; Rattus norvegicus [Billheimer 1985, Erickson 1980]
- flavasperone (isolation from the culture broth of Aspergillus species, selective for isoform ACAT2); Chlorocebus aethiops [Sakai 2008]
- gamma-sanshool (extracted from Zanthoxylum piperitum DC; IC50: 0.0797 mM; IC50: 0.0826 mM); Homo sapiens [Park 2007]
- GERI-BP001M (0.1 mg/ml, 82% inhibition); Rattus norvegicus [Gelain 2006]
- GERIBP001M (0.05 mM, 83% inhibition); Rattus norvegicus [Gelain 2005]
- glabrol; Homo sapiens, Rattus norvegicus [Choi 2007]
- glisoprenin A; Cricetulus griseus, Rattus norvegicus [Ohshiro 2007]
- glisoprenin A (IC50: 0.0004 mM, ACAT1; IC50: 0.0013 mM, ACAT2); Chlorocebus aethiops [Ohshiro 2007]
- HWY-289 (50% inhibition at 0.0132 mM); Candida albicans [Kim 2004]
- hydroxy-beta-sanshool (low inhibition; low inhibition); Homo sapiens [Park 2007]
- Inhibitor from rabbit liver (fatty acid ester, mostly stearate, of a pentacyclic triterpene acid, irreversible inhibition, which is prevented by incubation with bovine serum albumin, half-maximal inhibition occurs at an inhibitor concentration of 0.02 mM); Rattus norvegicus [Tabas 1990]
- isobutyrylshikonin; Homo sapiens [An 2007]
- K-604 (selective for isoform ACAT-1, use to measure the individual enzymatic activities of isoforms ACAT-1 and ACAT-2; selective for isoform ACAT-1, use to measure the individual enzymatic activities of isoforms ACAT-1 and ACAT-2); Mus musculus [Chen 2009]
- K97-0239A; Cricetulus griseus, Mus musculus [Ohshiro 2007]
- K97-0239A (IC50: 0.038 mM, ACAT2; IC50: 0.04 mM, ACAT1); Chlorocebus aethiops [Ohshiro 2007]
- K97-0239B; Cricetulus griseus, Mus musculus [Ohshiro 2007]
- K97-0239B (IC50: above 0.07 mM, ACAT1; IC50: above 0.7 mM, ACAT2); Chlorocebus aethiops [Ohshiro 2007]
- lanosterol (inhibits esterification of exogenous cholesterol); Helicoverpa zea, Rattus norvegicus [Billheimer 1985]
- lidocaine; Oryctolagus cuniculus, Rattus norvegicus [Chang 1983]
- lupeol (IC50: 0.048 mM, hACAT-1); Homo sapiens [Im 2006]
- manassantin B (inhibition of both isoforms ACAT-1 and ACAT-2; inhibition of both isoforms ACAT-1 and ACAT-2); Mus musculus [Chen 2009]
- methyl (3S,4aR,6S,6aS,12R,12aS,12bS)-3-(acetyloxy)-6-[(4-cyanobenzoyl)oxy]-12-hydroxy-4,6a,12b-trimethyl-11-oxo-9-(pyridin-3-yl)-1,3,4,4a,5,6,6a,12,12a,12b-decahydro-2H,11H-naphtho[2,1-b]pyrano[3,4-e]pyran-4-carboxylate; Homo sapiens [Ohtawa 2013b]
- methyl N-[(2,3,6,8-tetramethoxy-9-oxo-4,9-dihydro-1H-xanthen-5-yl)sulfonyl]glycinate (10 microgram/ml, 5.13% inhibition); Homo sapiens [Hu 2010]
- MgATP2-; Rattus norvegicus [Suckling 1983, Kwok 1984]
- MgATP2- (inhibition of activity); Bos taurus [Suckling 1983]
- miconazole (50% inhibition at 0.0224 mM); Candida albicans [Kim 2004]
- N'-(3,6-dimethylpyrazin-2-yl)-N,N-diheptylbutane-1,4-diamine (0.1 mg/ml, 55% inhibition); Rattus norvegicus [Gelain 2006]
- N'-(3,6-dimethylpyrazin-2-yl)-N,N-diheptylpentane-1,5-diamine (0.1 mg/ml, 58% inhibition); Rattus norvegicus [Gelain 2006]
- N'-(3,6-dimethylpyrazin-2-yl)-N,N-diheptylpropane-1,3-diamine (0.1 mg/ml, 52% inhibition); Rattus norvegicus [Gelain 2006]
- N'-(3,6-dimethylpyrazin-2-yl)-N-heptyl-N-(5-phenylpyridazin-3-yl)butane-1,4-diamine (0.1 mg/ml, 87% inhibition); Rattus norvegicus [Gelain 2006]
- N'-(3,6-dimethylpyrazin-2-yl)-N-heptyl-N-(5-phenylpyridazin-3-yl)heptane-1,7-diamine (0.1 mg/ml, 58% inhibition); Rattus norvegicus [Gelain 2006]
- N'-(3,6-dimethylpyrazin-2-yl)-N-heptyl-N-(5-phenylpyridazin-3-yl)hexane-1,6-diamine (0.1 mg/ml, 79% inhibition; 0.1 mg/ml, 95% inhibition); Rattus norvegicus [Gelain 2006]
- N'-(3,6-dimethylpyrazin-2-yl)-N-heptyl-N-(5-phenylpyridazin-3-yl)octane-1,8-diamine (0.1 mg/ml, 76% inhibition); Rattus norvegicus [Gelain 2006]
- N'-(3,6-dimethylpyrazin-2-yl)-N-heptyl-N-(5-phenylpyridazin-3-yl)pentane-1,5-diamine (0.1 mg/ml, 79% inhibition); Rattus norvegicus [Gelain 2006]
- N'-(3,6-dimethylpyrazin-2-yl)-N-heptyl-N-(5-phenylpyridazin-3-yl)propane-1,3-diamine (0.1 mg/ml, 70% inhibition); Rattus norvegicus [Gelain 2006]
- N,N-diethyl-1-[(2,3,6,8-tetramethoxy-9-oxo-4,9-dihydro-1H-xanthen-5-yl)sulfonyl]piperidine-3-carboxamide (10 microgram/ml, 12.59% inhibition); Homo sapiens [Hu 2010]
- N-(3,6-dimethylpyrazin-2-yl)-N'-(5-phenylpyridazin-3-yl)hexane-1,6-diamine (0.1 mg/ml, 89% inhibition); Rattus norvegicus [Gelain 2006]
- N-(3-chlorobenzyl)-2,3,6,8-tetramethoxy-9-oxo-4,9-dihydro-1H-xanthene-5-sulfonamide (10 microgram/ml, 15.76% inhibition); Homo sapiens [Hu 2010]
- N-(4,6-dimethyl-1-pentylindolin-7-yl)-2,2-dimethylpropanamide (KY-455, an anti-oxidative ACAT inhibitor); Homo sapiens [Miike 2008]
- N-(4-amino-2, 6-diisopropylphenyl)-N'-[1-butyl-4-[3-(3-hydroxypropoxy) phenyl]-2-oxo-1,2-dihydro-1,8-naphthyridin-3-yl] urea hydrochloride monohydrate (SMP-797); Homo sapiens [Kitamura 2007]
- N-(4-fluorobenzyl)-2,3,6,8-tetramethoxy-9-oxo-4,9-dihydro-1H-xanthene-5-sulfonamide (10 microgram/ml, 10.24% inhibition); Homo sapiens [Hu 2010]
- N-(5,6-diphenylpyridazin-3-yl)-N'-(5-phenylpyridazin-3-yl)hexane-1,6-diamine (0.1 mg/ml, 88% inhibition); Rattus norvegicus [Gelain 2006]
- N-(5-phenylpyridazin-3-yl)hexane-1,6-diamine (0.1 mg/ml, 72% inhibition); Rattus norvegicus [Gelain 2006]
- N-(6-chloropyridazin-3-yl)-N'-(5-phenylpyridazin-3-yl)hexane-1,6-diamine (0.1 mg/ml, 83% inhibition); Rattus norvegicus [Gelain 2006]
- N-(6-methoxypyridazin-3-yl)-N'-(5-phenylpyridazin-3-yl)hexane-1,6-diamine (0.1 mg/ml, 83% inhibition); Rattus norvegicus [Gelain 2006]
- N-(benzyloxy)-2,3,6,8-tetramethoxy-9-oxo-4,9-dihydro-1H-xanthene-5-sulfonamide (10 microgram/ml, 16.76% inhibition); Homo sapiens [Hu 2010]
- N-[2-(3,4-dimethylphenyl)ethyl]-2,3,6,8-tetramethoxy-9-oxo-4,9-dihydro-1H-xanthene-5-sulfonamide (10 microgram/ml, 11.86% inhibition); Homo sapiens [Hu 2010]
- N-[3-(3,4-dimethoxyphenyl)propyl]-2,3,6,8-tetramethoxy-N-methyl-9-oxo-4,9-dihydro-1H-xanthene-5-sulfonamide (10 microgram/ml, 30.06% inhibition); Homo sapiens [Hu 2010]
- N-ethylmaleimide 50% inhibition of ACAT1 at 0.5 mM; Homo sapiens [Lu 2002]
- naphthalene-1-carboxylic acid [3-(6-bromo-imidazo[1,2-a]pyridin-2-yl)-phenyl]-amide (48% inhibition at 0.025 mg/ml); Homo sapiens [Jin 2009]
- naphthalene-2-carboxylic acid (3-[6-(2,4-difluoro-phenyl)-imidazo[1,2-a]pyridin-2-yl]-phenyl)-amide (23.6% inhibition at 0.025 mg/ml); Homo sapiens [Jin 2009]
- naphthalene-2-carboxylic acid [3-(6-bromo-imidazo[1,2-a]pyridin-2-yl)-phenyl]-amide (56% inhibition at 0.025 mg/ml); Homo sapiens [Jin 2009]
- naphthalene-2-carboxylic acid [3-(6-naphtalen-2-yl-imidazo-[1,2-a]pyridin-2-yl)-phenyl]-amide (7.1% inhibition at 0.025 mg/ml); Homo sapiens [Jin 2009]
- nevanimibe; Homo sapiens [Smith 2020]
- octimibate (inhibits); Homo sapiens [Cheng 1995]
- octyl beta-D-glucopyranoside (presence of octylglucoside dissociates ACAT1 to form a dimeric species); Homo sapiens [Neumann 2019]
- oleic acid anilide; Homo sapiens [An 2008]
- oleoyl-CoA (inhibits at high concentrations, the inhibition is prevented by serum albumin); Rattus norvegicus [Billheimer 1985, Chang 1983, Erickson 1980]
- organic solvents; Rattus norvegicus [Erickson 1980]
- organic solvents (inhibit by perturbing the membrane structure); Rattus norvegicus [Billheimer 1985]
- p-chloromercuribenzene sulfonic acid 50% inhibition of ACAT1 at 0.01 mM, Cys467 is one of the major targets for inhibition; Homo sapiens [Lu 2002]
- p-mercuribenzoate (100% inhibition of liver and aortic enzyme at 1 mM); Oryctolagus cuniculus [Kinnunen 1988]
- pactimibe; Oryctolagus cuniculus [Ohta 2010]
- pactimibe sulfate (CS-505); Homo sapiens, Mus musculus, Rattus norvegicus [Terasaka 2007]
- PD138412 (recombinant enzyme, 80-90% inhibition at 0.003 mM); Platyrrhini [Anderson 1998]
- pellitorin; Homo sapiens, Rattus norvegicus [Rho 2007]
- phenochalasin A; Cricetulus griseus, Mus musculus [Ohshiro 2007]
- phenochalasin A (IC50: above 0.1 mM, ACAT1; IC50: above 0.1 mM, ACAT2); Chlorocebus aethiops [Ohshiro 2007]
- Phenylglyoxal (concentration-dependent inhibition of liver enzyme with 65% inhibition at 5 mM); Oryctolagus cuniculus [Kinnunen 1988]
- phosphatidylinositol; Sus scrofa [Chang 1983, Doolittle 1982a]
- phosphatidylserine; Sus scrofa [Chang 1983, Doolittle 1982a]
- phosphatidylserine (not inhibitory); Rattus norvegicus [Chang 1983]
- piperchabamide D; Homo sapiens, Rattus norvegicus [Rho 2007]
- pipercide; Homo sapiens, Rattus norvegicus [Rho 2007]
- Polyoxyethylated cholesterol; Homo sapiens [Chang 1983]
- Pregn-5-en-3beta-ol (inhibits esterification of endogenous cholesterol); Rattus norvegicus [Billheimer 1985]
- pregnenolone; Homo sapiens [Simpson 1980]
- pregnenolone (inhibits esterification of endogenous cholesterol); Homo sapiens [Billheimer 1985]
- progesterone; Homo sapiens, Oryctolagus cuniculus, Rattus norvegicus [Chang 1983, Tabas 1990, Erickson 1980]
- progesterone (50% inhibition at 0.02 mM); Homo sapiens [Simpson 1980]
- progesterone (half-maximal inhibitory concentration of 0.05 mM); Rattus norvegicus [Tabas 1990]
- progesterone (inhibits esterification of endogenous cholesterol reversibly); Homo sapiens, Rattus norvegicus [Billheimer 1985]
- purpactin A; Cricetulus griseus, Rattus norvegicus, Homo sapiens [Ohshiro 2007, Iwasaki 2017]
- purpactin A (IC50: 0.0009 mM, ACAT1; IC50: 0.0018 mM, ACAT2); Chlorocebus aethiops [Ohshiro 2007]
- purpactin B; Cricetulus griseus, Rattus norvegicus [Ohshiro 2007]
- purpactin B (IC50: 0.012 mM, ACAT2; IC50: 0.022 mM, ACAT1); Chlorocebus aethiops [Ohshiro 2007]
- purpactin C; Cricetulus griseus, Rattus norvegicus [Ohshiro 2007]
- purpactin C (IC50: 0.028 mM, ACAT1; IC50: 0.03 mM, ACAT2); Chlorocebus aethiops [Ohshiro 2007]
- pyripyropene A; Cricetulus griseus, Rattus norvegicus, Chlorocebus aethiops, Homo sapiens [Ohshiro 2007, Das 2008a, Ohtawa 2013a, Ohtawa 2013b, Ohtawa 2013c, Zhan 2015]
- pyripyropene A (IC50: 0.00006 mM, ACAT2; IC50: above 0.03 mM, ACAT1); Chlorocebus aethiops [Ohshiro 2007]
- pyripyropene A (specific inhibition. Method for isolation and purification from Penicillium griseofulvum F1959); Rattus norvegicus [Choi 2008]
- pyripyropene B; Cricetulus griseus, Rattus norvegicus [Ohshiro 2007]
- pyripyropene B (IC50: 0.0008 mM, ACAT2; IC50: 0.03 mM, ACAT1); Chlorocebus aethiops [Ohshiro 2007]
- pyripyropene C; Cricetulus griseus, Rattus norvegicus [Ohshiro 2007]
- pyripyropene C (IC50: 0.00035 mM, ACAT2; IC50: 0.015 mM, ACAT1); Chlorocebus aethiops [Ohshiro 2007]
- pyripyropene D; Cricetulus griseus, Rattus norvegicus [Ohshiro 2007]
- pyripyropene D (IC50: 0.0012 mM, ACAT2; IC50: 0.015 mM, ACAT1); Chlorocebus aethiops [Ohshiro 2007]
- retrofractamide A; Homo sapiens, Rattus norvegicus [Rho 2007]
- saucemeol B (0.125 mM, 57% inhibition; IC50: 0.043 mM); Homo sapiens [Jeong 2005]
- SC-31769 (20-oxa analog of 7-ketosterol); Homo sapiens, Rattus norvegicus [Billheimer 1985, Chang 1983, Erickson 1980]
- sespendole; Cricetulus griseus, Mus musculus [Ohshiro 2007]
- sespendole (IC50: 0.012 mM, ACAT2; IC50: 0.02 mM, ACAT1); Chlorocebus aethiops [Ohshiro 2007]
- shikonin; Homo sapiens [An 2007]
- sitosterol (inhibits esterification of exogenous cholesterol); Rattus norvegicus [Billheimer 1985]
- SM-32504 (IC50: 11 nM); Rattus norvegicus [Ban 2006]
- SMP-797; Rattus norvegicus [Asano 2009b]
- sphingomyelin; Mus musculus [Chang 1983]
- spylidone; Cricetulus griseus, Mus musculus [Ohshiro 2007]
- spylidone (IC50: 0.003 mM, ACAT2; IC50: 0.007 mM, ACAT1); Chlorocebus aethiops [Ohshiro 2007]
- SR144528 (selective antagonist of cannobinoid receptor CB1. Additionally, reatment of cells reduces cholesteryl ester synthesis in unstimulated and acetylated low densitixy lipoprotein-stimulated Raw 264.7 macrophages, CB2 +/+ and CB2-/- peritoneal macrophages, as well as in vitro, in mouse liver microsomes. Consistent with inhibition of ACAT, the development of foam cell characteristics in macrophages by treatment with acetylated low density lipoprotein is reduced); Mus musculus [Thewke 2009]
- stanolone (inhibits esterification of endogenous cholesterol); Rattus norvegicus [Billheimer 1985]
- sterigmatocystin (isolation from the culture broth of Aspergillus species, selective for isoform ACAT2); Chlorocebus aethiops [Sakai 2008]
- stigmasterol (inhibits esterification of exogenous cholesterol); Rattus norvegicus [Billheimer 1985]
- terpendole C; Cricetulus griseus, Rattus norvegicus [Ohshiro 2007]
- terpendole C (IC50: 0.0005 mM, ACAT2; IC50: 0.008 mM, ACAT1); Chlorocebus aethiops [Ohshiro 2007]
- testosterone; Rattus norvegicus, Homo sapiens [Billheimer 1985, Simpson 1980]
- testosterone (inhibits esterification of endogenous cholesterol); Homo sapiens [Billheimer 1985]
- Tetracaine; Oryctolagus cuniculus, Rattus norvegicus [Chang 1983]
- Tetranitromethane (100% inhibition of liver and aortic enzyme at 1 mM); Oryctolagus cuniculus [Kinnunen 1988]
- Triton WR1339 (90% inhibition at 0.3% wt./vol.); Alligator mississippiensis [Vajda 1999]
- Triton X-100 (presence of Triton X-100 dissociates ACAT1 to form a dimeric species); Homo sapiens [Neumann 2019]
- VULM 1457; Rattus norvegicus [Adameova 2007]
- YM-750; Homo sapiens [Miike 2008]

References:
[Taketani 1979] Taketani, S.; Nishino, T.; Katsuki, H. Characterization of sterol-ester synthetase in Saccharomyces cerevisiae (1979), Biochim. Biophys. Acta, 575, 148-155.
[Billheimer 1985] Billheimer, J.T. Cholesterol acyltransferase (1985), Methods Enzymol., 111, 286-293.
[Chang 1983] Chang, T.Y.; Doolittle, G.M. Acyl coenzyme A:cholesterol O-acyltransferase (1983), The Enzymes, 3rd Ed. (Boyer, P. D. , ed. ), 16, 523-539.
[Tabas 1990] Tabas, I.; Chen, L.L.; Clader, J.W.; McPhail, A.T.; Burnett, D.A.; Bartner, P.; Das, P.R.; Pramanik, B.N.; Puar, M.S.; Feinmark, S.J.; Zipkin, R.E.; Boykow, G.; Vita, G.; Tall, A.R. Rabbit and human liver contain a novel pentacyclic triterpene ester with acyl-CoA:cholesterol acyltransferase inhibitory activity (1990), J. Biol. Chem., 265, 8042-8051.
[Simpson 1980] Simpson, E.R.; Burkhart, M.F. Acyl CoA:cholesterol acyl transferase activity in human placental microsomes: inhibition by progesterone (1980), Arch. Biochem. Biophys., 200, 79-85.
[Doolittle 1982a] Doolittle, G.M.; Chang, T.Y. Solubilization, partial purification, and reconstitution in phosphatidylcholine-cholesterol liposomes of acyl-CoA:cholesterol acyltransferase (1982), Biochemistry, 21, 674-679.
[Kinnunen 1988] Kinnunen, P.M.; DeMichele, A.; Lange, L.G. Chemical modification of acyl-CoA:cholesterol O-acyltransferase. 1. Identification of acyl-CoA:cholesterol O-acyltransferase subtypes by differential diethyl pyrocarbonate sensitivity (1988), Biochemistry, 27, 7344-7350.
[Erickson 1980] Erickson, S.K.; Shrewsbury, M.A.; Brooks, C.; Meyer, D.J. Rat liver acyl-coenzyme A:cholesterol acyltransferase: its regulation in vivo and some of its properties in vitro (1980), J. Lipid Res., 21, 930-941.
[Balasubramaniam 1978] Balasubramaniam, S.; Venkatesan, S.; Mitropoulos, K.A.; Peters, T.J. The submicrosomal localization of acyl-coenzyme A-cholesterol acyltransferase and its substrate, and of cholesteryl esters in rat liver (1978), Biochem. J., 174, 863-872.
[Marco 1986] Marco, C.; Morillas, L.G.; Garcia-Peregrin, E. Acyl coenzyme A:cholesterol acyltransferase in neonatal chick brain (1986), Biochim. Biophys. Acta, 875, 599-604.
[Brecher 1980] Brecher, P.; Chan, C.T. Properties of acyl-CoA:cholesterol O-acyltransferase in aortic microsomes from atherosclerotic rabbits (1980), Biochim. Biophys. Acta, 617, 458-471.
[Suckling 1983] Suckling, K.E.; Tocher, D.R.; Smellie, C.G.; Boyd, G.S. In vitro regulation of bovine adrenal cortical acyl-CoA: cholesterol acyltransferase and comparison with the rat liver enzyme (1983), Biochim. Biophys. Acta, 753, 422-429.
[Kwok 1984] Kwok, C.T.; Smith, J.L.; Pillay, S.P.; Hardie, I.R. Inactivation of acyl-CoA:cholesterol acyltransferase by magnesium-ATP in rat liver microsomes (1984), Biochem. Int., 8, 271-282.
[Cheng 1995] Cheng, D.; Chang C.C.Y.; Qu, X.; Chang, T. Activation of acyl-coenzyme A:cholesterol acyltransferase by cholesterol or by oxysterol in a cell-free system (1995), J. Biol. Chem., 270, 685-695.
[Yu 1996] Yu, C.; Kennedy, N.J.; Chang, C.C.Y.; Rothblatt, J.A. Molecular cloning and characterization of two isoforms of Saccharomyces cerevisiae acyl-CoA:sterol acyltransferase (1996), J. Biol. Chem., 271, 24157-24163.
[Kerkhoff 1997] Kerkhoff, C.; Beuck, M.; Threige-Rasmussen, J.; Spener, F.; Knudsen, J.; Schmitz, G. Acyl-CoA binding protein (ACBP) regulates acyl-CoA:cholesterol acyltransferase (ACAT) in human mononuclear phagocytes (1997), Biochim. Biophys. Acta, 1346, 163-172.
[Chang 1997] Chang, T.Y.; Chang, C.C.Y.; Cheng, D. Acyl-coenzyme A:cholesterol acyltransferase (1997), Annu. Rev. Biochem., 66, 613-638.
[Anderson 1998] Anderson, R.A.; Joyce, C.; Davis, M.; Reagan, J.W.; Clark, M.; Shelness, G.S.; Rudel, L.L. Identification of a form of acyl-CoA:cholesterol acyltransferase specific to liver and intestine in nonhuman primates (1998), J. Biol. Chem., 273, 26747-26754.
[Vajda 1999] Vajda, K.; Ferguson, M.W.J.; Shand, J.H.; Noble, R.C.; Speake, B.K. Activities of acyl-CoA:cholesterol acyltransferase and cholesteryl ester hydrolase in the yolk sac membrane of the alligator (Alligator mississippiensis) embryo (1999), Comp. Biochem. Physiol. B, 122, 301-307.
[Lu 2002] Lu, X.; Lin, S.; Chang, C.C.Y.; Chang, T. Mutant acyl-coenzyme A: cholesterol acyltransferase 1 devoid of cysteine residues remains catalytically active (2002), J. Biol. Chem., 277, 711-718.
[Yu 2002] Yu, C.; Zhang, Y.; Lu, X.; Chen, J.; Chang, C.C.Y.; Chang, T. Role of the N-terminal hydrophilic domain of acyl-coenzyme A:cholesterol acyltransferase 1 on the enzymes's quaternary structure and catalytic efficiency (2002), Biochemistry, 41, 3762-3769.
[Kim 2004] Kim, K.Y.; Shin, Y.K.; Park, J.C.; Kim, J.H.; Yang, H.; Han, D.M.; Paik, Y.K. Molecular cloning and biochemical characterization of Candida albicans acyl-CoA:sterol acyltransferase, a potential target of antifungal agents (2004), Biochem. Biophys. Res. Commun., 319, 911-919.
[Gelain 2006] Gelain, A.; Barlocco, D.; Kwon, B.M.; Jeong, T.S.; Im, K.R.; Legnani, L.; Toma, L. 3-Heptylamino-5-phenylpyridazine derivatives as analogues of acyl-CoA: cholesterol acyltransferase inhibitors containing the N-heptyl-N-arylureidic moiety (2006), Arch. Pharm., 339, 645-651.
[Im 2006] Im, K.R.; Jeong, T.S.; Kwon, B.M.; Baek, N.I.; Kim, S.H.; Kim, D.K. Acyl-CoA: cholesterol acyltransferase inhibitors from Ilex macropoda (2006), Arch. Pharm. Res., 29, 191-194.
[Park 2007] Park, Y.D.; Lee, W.S.; An, S.; Jeong, T.S. Human acyl-CoA: cholesterol acyltransferase inhibitory activities of aliphatic acid amides from Zanthoxylum piperitum DC (2007), Biol. Pharm. Bull., 30, 205-207.
[Jeong 2005] Jeong, T.; Kim, K.S.; Yu, H.; Kim, M.J.; Cho, K.; Choi, Y.; Kim, H.; Park, H.; Lee, W.S. Saucerneol B derivatives as human acyl-CoA: cholesterol acyltransferase inhibitors (2005), Bioorg. Med. Chem. Lett., 15, 385-388.
[Ban 2006] Ban, H.; Muraoka, M.; Ioriya, K.; Ohashi, N. Synthesis and biological activity of novel 4-phenyl-1,8-naphthyridin-2(1H)-on-3-yl ureas: potent acyl-CoA:cholesterol acyltransferase inhibitor with improved aqueous solubility (2006), Bioorg. Med. Chem. Lett., 16, 44-48.
[Ohshiro 2007] Ohshiro, T.; Rudel, L.L.; Omura, S.; Tomoda, H. Selectivity of microbial acyl-CoA: cholesterol acyltransferase inhibitors toward isozymes (2007), J. Antibiot., 60, 43-51.
[Gelain 2005] Gelain, A.; Bettinelli, I.; Barlocco, D.; Kwon, B.M.; Jeong, T.S.; Cho, K.H.; Toma, L. Mono- or diphenylpyridazines connected to N-(2,4-difluorophenyl)-N-heptylurea as acyl-CoA:cholesterol acyltransferase inhibitors (2005), J. Med. Chem., 48, 7708-7713.
[Fujiwara 2007] Fujiwara, Y.; Kiyota, N.; Hori, M.; Matsushita, S.; Iijima, Y.; Aoki, K.; Shibata, D.; Takeya, M.; Ikeda, T.; Nohara, T.; Nagai, R. Esculeogenin A, a new tomato sapogenol, ameliorates hyperlipidemia and atherosclerosis in ApoE-deficient mice by inhibiting ACAT (2007), Arterioscler. Thromb. Vasc. Biol., 27, 2400-2406.
[Terasaka 2007] Terasaka, N.; Miyazaki, A.; Kasanuki, N.; Ito, K.; Ubukata, N.; Koieyama, T.; Kitayama, K.; Tanimoto, T.; Maeda, N.; Inaba, T. ACAT inhibitor pactimibe sulfate (CS-505) reduces and stabilizes atherosclerotic lesions by cholesterol-lowering and direct effects in apolipoprotein E-deficient mice (2007), Atherosclerosis, 190, 239-247.
[Ikenoya 2007] Ikenoya, M.; Yoshinaka, Y.; Kobayashi, H.; Kawamine, K.; Shibuya, K.; Sato, F.; Sawanobori, K.; Watanabe, T.; Miyazaki, A. A selective ACAT-1 inhibitor, K-604, suppresses fatty streak lesions in fat-fed hamsters without affecting plasma cholesterol levels (2007), Atherosclerosis, 191, 290-297.
[An 2007] An, S.; Park, Y.; Paik, Y.; Jeong, T.; Lee, W.S. Human ACAT inhibitory effects of shikonin derivatives from Lithospermum erythrorhizon (2007), Bioorg. Med. Chem. Lett., 17, 1112-1116.
[Kitamura 2007] Kitamura, A.; Imai, S.; Yabuki, M.; Komuro, S. The new acyl-CoA cholesterol acyltransferase inhibitor SMP-797 does not interact with statins via OATP1B1 in human cryopreserved hepatocytes and oocytes expressing systems (2007), Biopharm. Drug Dispos., 28, 517-525.
[Adameova 2007] Adameova, A.; Ravingerova, T.; Svec, P.; Faberova, V.; Kuzelova, M. The myocardial infarct size-limiting and antiarrhythmic effects of acyl-CoA:cholesterol acyltransferase inhibitor VULM 1457 protect the hearts of diabetic-hypercholesterolaemic rats against ischaemia/reperfusion injury both in vitro and in vivo (2007), Eur. J. Pharmacol., 576, 114-121.
[An 2008] An, S.; Jang, Y.S.; Park, J.S.; Kwon, B.M.; Paik, Y.K.; Jeong, T.S. Inhibition of acyl-coenzyme A:cholesterol acyltransferase stimulates cholesterol efflux from macrophages and stimulates farnesoid X receptor in hepatocytes (2008), Exp. Mol. Med., 40, 407-417.
[Das 2008a] Das, A.; Davis, M.A.; Tomoda, H.; Omura, S.; Rudel, L.L. Identification of the interaction site within acyl-CoA:cholesterol acyltransferase 2 for the isoform-specific inhibitor pyripyropene A (2008), J. Biol. Chem., 283, 10453-10460.
[Choi 2007] Choi, J.H.; Rho, M.; Lee, S.W.; Kwon, O.E.; Park, H.R.; Kang, J.Y.; Lee, S.H.; Lee, H.S.; Bae, K.H.; Kim, Y.K. Glabrol, an acyl-coenzyme A: cholesterol acyltransferase inhibitor from licorice roots (2007), J. Ethnopharmacol., 110, 563-566.
[Miike 2008] Miike, T.; Shirahase, H.; Jino, H.; Kunishiro, K.; Kanda, M.; Kurahashi, K. Effects of an anti-oxidative ACAT inhibitor on apoptosis/necrosis and cholesterol accumulation under oxidative stress in THP-1 cell-derived foam cells (2008), Life Sci., 82, 79-84.
[Rho 2007] Rho, M.; Lee, S.W.; Park, H.R.; Choi, J.; Kang, J.Y.; Kim, K.; Lee, H.S.; Kim, Y.K. ACAT inhibition of alkamides identified in the fruits of Piper nigrum (2007), Phytochemistry, 68, 899-903.
[Thewke 2009] Thewke, D.; Freeman-Anderson, N.; Pickle, T.; Netherland, C.; Chilton, C. AM-251 and SR144528 are acyl CoA:cholesterol acyltransferase inhibitors (2009), Biochem. Biophys. Res. Commun., 381, 181-186.
[Asano 2009b] Asano, S.; Ban, H.; Kino, K.; Ioriya, K.; Muraoka, M. Synthesis and structure-activity relationships of N-(4-amino-2,6-diisopropylphenyl)-N-(1,4-diarylpiperidine-4-yl)methylureas as anti-hyperlipidemic agents (2009), Bioorg. Med. Chem., 17, 4636-4646.
[Jin 2009] Jin, Y.; Rho, M.; Gajulapati, K.; Jung, H.; Boovanahalli, S.; Lee, J.; Song, G.; Choi, J.; Kim, Y.; Lee, K.; Choi, Y. Synthesis of a novel series of imidazo[1,2-alpha]pyridines as acyl-CoA: Cholesterol acyltransferase (ACAT) inhibitors (2009), Bull. Korean Chem. Soc., 30, 1297-1304.
[Sakai 2008] Sakai, K.; Ohte, S.; Ohshiro, T.; Matsuda, D.; Masuma, R.; Rudel, L.L.; Tomoda, H. Selective inhibition of acyl-CoA:cholesterol acyltransferase 2 isozyme by flavasperone and sterigmatocystin from Aspergillus species (2008), J. Antibiot., 61, 568-572.
[Choi 2008] Choi, J.H.; Rho, M.C.; Lee, S.W.; Choi, J.N.; Lee, H.J.; Bae, K.S.; Kim, K.; Kim, Y.K. Penicillium griseofulvum F1959, high-production strain of pyripyropene a, specific inhibitor of acyl-CoA: cholesterol acyltransferase 2 (2008), J. Microbiol. Biotechnol., 18, 1663-1665.
[Chen 2009] Chen, L.; Lafond, J.; Pelletier, R.M. A novel technical approach for the measurement of individual ACAT-1 and ACAT-2 enzymatic activity in the testis (2009), Methods Mol. Biol., 550, 169-177.
[Hu 2010] Hu, H.; Liao, H.; Zhang, J.; Wu, W.; Yan, J.; Yan, Y.; Zhao, Q.; Zou, Y.; Chai, X.; Yu, S.; Wu, Q. First identification of xanthone sulfonamides as potent acyl-CoA:cholesterol acyltransferase (ACAT) inhibitors (2010), Bioorg. Med. Chem. Lett., 20, 3094-3097.
[Ohta 2010] Ohta, M.; Takahashi, K.; Kasai, M.; Shoji, Y.; Kunishiro, K.; Miike, T.; Kanda, M.; Mukai, C.; Shirahase, H. Novel tetrahydroisoquinoline derivatives with inhibitory activities against acyl-CoA: cholesterol acyltransferase and lipid peroxidation (2010), Chem. Pharm. Bull., 58, 1066-1076.
[Rogers 2012] Rogers, M.A.; Liu, J.; Kushnir, M.M.; Bryleva, E.; Rockwood, A.L.; Meikle, A.W.; Shapiro, D.; Vaisman, B.L.; Remaley, A.T.; Chang, C.C.; Chang, T.Y. Cellular pregnenolone esterification by acyl-CoA:cholesterol acyltransferase (2012), J. Biol. Chem., 287, 17483-17492.
[Ohtawa 2013a] Ohtawa, M.; Yamazaki, H.; Ohte, S.; Matsuda, D.; Ohshiro, T.; Rudel, L.L.; Omura, S.; Tomoda, H.; Nagamitsu, T. Synthesis and structure-activity relationship of pyripyropene A derivatives as potent and selective acyl-CoA:cholesterol acyltransferase 2 (ACAT2) inhibitors: part 1 (2013), Bioorg. Med. Chem. Lett., 23, 1285-1287.
[Ohtawa 2013b] Ohtawa, M.; Yamazaki, H.; Matsuda, D.; Ohshiro, T.; Rudel, L.L.; Omura, S.; Tomoda, H.; Nagamitsu, T. Synthesis and structure-activity relationship of pyripyropene A derivatives as potent and selective acyl-CoA:cholesterol acyltransferase 2 (ACAT2) inhibitors: part 2 (2013), Bioorg. Med. Chem. Lett., 23, 2659-2662.
[Ohtawa 2013c] Ohtawa, M.; Yamazaki, H.; Ohte, S.; Matsuda, D.; Ohshiro, T.; Rudel, L.L.; Omura, S.; Tomoda, H.; Nagamitsu, T. Synthesis and structure-activity relationship of pyripyropene A derivatives as potent and selective acyl-CoA:cholesterol acyltransferase 2 (ACAT2) inhibitors: part 3 (2013), Bioorg. Med. Chem. Lett., 23, 3798-3801.
[Zhan 2015] Zhan, Y.; Zhang, X.W.; Xiong, Y.; Li, B.L.; Nan, F.J. Design and synthesis of simple, yet potent and selective non-ring-A pyripyropene A-based inhibitors of acyl-coenzyme A: cholesterol acyltransferase 2 (ACAT2) (2015), Org. Biomol. Chem., 14, 747-751.
[Neumann 2019] Neumann, B.; Chang, C.C.Y.; Chang, T.Y. Triton X-100 or octyl glucoside inactivates acyl-CoA cholesterol acyltransferase 1 by dissociating it from a two-fold dimer to a two-fold monomer (2019), Arch. Biochem. Biophys., 671, 103-110 .
[Smith 2020] Smith, D.C.; Kroiss, M.; Kebebew, E.; Habra, M.A.; Chugh, R.; Schneider, B.J.; Fassnacht, M.; Jafarinasabian, P.; Ijzerman, M.M.; Lin, V.H.; Mohideen, P.; Naing, A. A phase 1 study of nevanimibe HCl, a novel adrenal-specific sterol O-acyltransferase 1 (SOAT1) inhibitor, in adrenocortical carcinoma (2020), Invest. New Drugs, 38, 1421-1429.
[Ohshiro 2018] Ohshiro, T.; Seki, R.; Fukuda, T.; Uchida, R.; Tomoda, H. Celludinones, new inhibitors of sterol O-acyltransferase, produced by Talaromyces cellulolyticus BF-0307 (2018), J. Antibiot., 71, 1000-1007 .
[Iwasaki 2017] Iwasaki, A.; Tadenuma, T.; Sumimoto, S.; Ohshiro, T.; Ozaki, K.; Kobayashi, K.; Teruya, T.; Tomoda, H.; Suenaga, K. Biseokeaniamides A, B, and C, sterol O-Acyltransferase inhibitors from an Okeania sp. marine cyanobacterium (2017), J. Nat. Prod., 80, 1161-1166 .
[Ohshiro 2017] Ohshiro, T.; Kobayashi, K.; Ohba, M.; Matsuda, D.; Rudel, L.L.; Takahashi, T.; Doi, T.; Tomoda, H. Selective inhibition of sterolO-acyltransferase 1 isozyme by beauveriolide III in intact cells (2017), Sci. Rep., 7, 4163 .